Tgif disruption of Shh signaling
Homo sapiens pathway, WikiPathways WP3674
Classified as: altered Hedgehog signaling pathway; genetic disease; signaling pathway; skeletogenic cell

Mutations in the Sonic Hedgehog (SHH) gene result in HPE in humans and mice, and the Shh pathway is targeted by other mutations that cause holoprosencephaly (HPE). HPE is a severe human genetic disease affecting craniofacial development of children.  The TGIF1 gene maps to the HPE4, and the heterozygous loss of the TGIF1 mutations are associated with HPE, however mouse models have yet to explain how the inhibition of TGIF causes the genetic disease Holoprosencephaly.  Using a conditional Tgif1 allele, Taniguchi, et al. showed that mouse embryos lacking both Tgif1 and the related Tgif2 have HPE-like phenotypes reminiscent of Shh null embryos.

How the pathway is wired (the order is not curated; it follows the arrows of the diagram):
1. NODAL leads to SMAD2
2. SMAD2 inhibits SHH (dashed line)
3. SMAD2 leads to GLI3 (dashed line)
4. SMAD2 leads to FGF8
5. SHH inhibits GLI3
6. SHH leads to NKX2-1 (inhibited by GLI3)
7. GLI3 inhibits FGF8
8. FGF8 leads to FOXG1
9. TGIF2:TGIF1 complex inhibits SMAD2

Members (9): TGIF2, SHH, NKX2-1, FGF8, SMAD2, FOXG1, TGIF1, GLI3, NODAL

References:
- Taniguchi K et al. (2012) Loss of Tgif function causes holoprosencephaly by disrupting the SHH signaling pathway. PLoS Genet. PMID 22383895